nfyc-1, Protein NFYC-1 (Caenorhabditis elegans)
===============================================

Lipid-related gene in the LIPID MAPS Proteome Database (LMP008118). Gene ID 173385. UniProt O17072.

Synonyms: CELE_F23F1.1
Domains: Histone-fold; NFYC/HAP5_su; Transcription factor CBF/NF-Y/archaeal histone